# Phospho1, phosphatase, orphan 1 (Macaca mulatta)

Lipid-related gene in the LIPID MAPS Proteome Database (LMP013015). Gene ID 287644. UniProt G3V6P4.

Alternate names: phosphoethanolamine/phosphocholine phosphatase;
Map Location: 10q31
Domains: HAD-like domain; HAD-superfamily hydrolase, subfamily IB, PSPase-like; Phosphatase PHOSPHO-type; Pyridoxal phosphate phosphatase-related